a holo [ClbH non-ribosomal peptide synthase] (cpd48665) in ModelSEED biochemistry

formula C14H26N3O8PR2S, charge 0; SMILES *[NH2+][C@@H](COP(=O)([O-])OCC(C)(C)[C@@H](O)C(=O)NCCC(=O)NCCS)C(*)=O

MetaCyc ClbH-NRPS

Formed in:
- H+ + Malonyl-CoA + a holo [ClbI polyketide synthase] + myristoyl-D-asparaginyl-butan-2-aminyl-malonyl-1-aminocyclopropane-1-carboxyl-[ClbH non-ribosomal peptide synthase] <=> CoA + CO2 + a holo [ClbH non-ribosomal peptide synthase] (rxn57810)
Consumed in:
- (S-adenosyl-L-methionyl)adenylate + a holo [ClbH non-ribosomal peptide synthase] <=> AMP + H+ (rxn57586)
- ATP + S-Adenosyl-L-methionine + a holo [ClbH non-ribosomal peptide synthase] <=> PPi + AMP (rxn58355)